FRMD5
Organism: Homo sapiens
Identifier: Q7Z6J6
Protein name: FERM domain-containing protein 5

Regulation collected from pathway and interaction resources:
AR (Androgen receptor) regulates transcription of FRMD5 [HTRIdb; PMID 20610535]
FOXP3 (Forkhead box protein P3) regulates transcription of FRMD5 [HTRIdb; PMID 20554955]
TP53 (Cellular tumor antigen p53) induces transcription of FRMD5 [ExTRI, PAZAR, TRRUST, DoRothEA confidence A; PMID 19139068]
Binding partners, no direction known: NELFCD [HPRD, SPIKE; PMID 16169070]

Intercellular roles and location: intracellular, intracellular intercellular related, transmembrane, transmembrane predicted